Peptidoglycan biosynthesis in Streptomyces collinus

Class: Cell wall biogenesis

Member: UDP-N-acetylglucosamine--N-acetylmuramyl-(pentapeptide) pyrophosphoryl-undecaprenol N-acetylglucosamine transferase, gene murG, UniProt Q9X4H4, EC 2.4.1.227
  di-trans,octa-cis-undecaprenyl diphospho-N-acetyl-alpha-D-muramoyl-L-alanyl-D-glutamyl-meso-2,6-diaminopimeloyl-D-alanyl-D-alanine + UDP-N-acetyl-alpha-D-glucosamine = di-trans,octa-cis-undecaprenyl diphospho-[N-acetyl-alpha-D-glucosaminyl-(1->4)]-N-acetyl-alpha-D-muramoyl-L-alanyl-D-glutamyl-meso-2,6-diaminopimeloyl-D-alanyl-D-alanine + UDP + H(+) [RHEA:31227]
  Location: Cell membrane; Peripheral membrane protein; Cytoplasmic side
  Evidence for the pathway: by sequence model
